Variant: CLCN7 mutation
KEGG variant 1186v1, Homo sapiens
Type: Loss of function
Gene: CLCN7  H(+)/Cl(-) exchange transporter 7 isoform a

[Variations]
* mutations; OmimVar: 602727

[Networks]
* Lysosome (nt06551)

[Diseases]
* Osteopetrosis (H00436)

[References]
* Cleiren E et al. Albers-Schonberg disease (autosomal dominant osteopetrosis, type II) results from mutations in the ClCN7 chloride channel gene. Hum Mol Genet 10:2861-7 (2001) doi:10.1093/hmg/10.25.2861
* Kornak U et al. Loss of the ClC-7 chloride channel leads to osteopetrosis in mice and man. Cell 104:205-15 (2001) doi:10.1016/s0092-8674(01)00206-9
